MNXR96639: Ceramide 1 hydroxylase 26C

Reaction: Ceramide 1 Sphinganinen C260 + O2 + NADPH = Ceramide 2 Phytosphingosinen C260 + NADP(+) + H2O
Not balanced or not checked.
Compounds:
- Ceramide 1 Sphinganinen C260 (MNXM2987; biggM:cer1_26)
- O2 (MNXM735438; chebi:15379), O2, charge 0, SMILES O=O
- NADPH (MNXM738702; chebi:57783), C21H26N7O17P3, charge -4, SMILES NC(=O)C1=CN([C@@H]2O[C@H](COP(=O)([O-])OP(=O)([O-])OC[C@H]3O[C@@H](N4C=NC5=C4N=CN=C5N)[C@H](OP(=O)([O-])[O-])[C@@H]3O)[C@@H](O)[C@H]2O)C=CC1
- Ceramide 2 Phytosphingosinen C260 (MNXM2989; biggM:cer2_26)
- NADP(+) (MNXM5; chebi:58349), C21H25N7O17P3, charge -3, SMILES NC(=O)C1=CC=C[N+]([C@@H]2O[C@H](COP(=O)([O-])OP(=O)([O-])OC[C@H]3O[C@@H](N4C=NC5=C4N=CN=C5N)[C@H](OP(=O)([O-])[O-])[C@@H]3O)[C@@H](O)[C@H]2O)=C1
- H2O (WATER; mnx:WATER), H2O, charge 0, SMILES [H]O[H]

The same reaction in each source database:
- BiGG CERH126 (Ceramide 1 hydroxylase 26C): H2O H2O + Nicotinamide adenine dinucleotide phosphate + Ceramide 2  Phytosphingosinen C260  C44H89NO4 = H+ + Nicotinamide adenine dinucleotide phosphate - reduced + O2 O2 + Ceramide 1  Sphinganinen C260  C44H89NO3
